Automatic matches of the figure's words to Homo sapiens gene names (unchecked): NOTCH1, CSHL1, NOTCH3, NOTCH4, NOTCH2

Caption: The canonical Notch signaling pathway. Mammal Notch family members are composed of four Notch transmembrane receptors (Notch-1, Notch-2, Notch-3 and Notch-4) and five typical transmembrane ligands (Delta-like 1, Delta-like 3 and Delta-like 4, Jagged-1 and Jagged-2). Notch receptors are synthesized as single-chain precursors and transported to the Golgi apparatus (Black arrow points to the Golgi apparatus). In the Golgi apparatus, the precursors are cleaved into an extracellular and a transmembrane subunit by furin and modified by glycosyltransferases Fringe. Then the matured proteins are transported and inserted into cell membrane (Black arrow points to the cell membrane). Interaction between Notch receptors and their ligands triggers the canonical Notch signaling pathway. The transmembrane Notch receptor is cleaved by a disintegrin and metalloproteinases (ADAM) to remove the extracellular subunit, and then, a multisubunit membrane protease γ-secretase catalyzes the second proteolytic cleavage that gives rise to the translocation of the Notch intracellular domain (NICD) into the nucleus (Black arrow points to the nucleus). In the nucleus, NICD binds with a transcription factor (Black arrow in the nucleus), RBP-Jκ (also known as CSL for CBF1/Su(H)/Lag-1), coactivator Mastermind-like (MAML) proteins, and forms an activated transcriptional complex. Then, the activated complex upregulates the expression of target genes (red arrow), such as hairy and enhancer of split (HES)-1, -5, -7 and HES-related repressor protein (HERP)-1 to -3. The deep blue pentagon represents coactivator MAML protein and the light blue hexagon represents transcriptional factor CSL. The orange arrows indicate cleavage sites; the arrow with dotted line in Golgi aparatus indicates protein glycosylation by Fringe and the arrow with dotted line between Notch ligand and receptor indicates the interaction of the two proteins.
Paper: Notch Signaling in Endothelial Cells: Is It the Therapeutic Target for Vascular Neointimal Hyperplasia?. Ding-Yuan Tian, et al. Int J Mol Sci. 2017 Aug;18(8):1615. PMC5578007, Figure 1
Pathway figure: The canonical Notch signaling pathway
